Caption: Our Framework. Drawing conceptual inspiration from multisensory integration, the computational model processes information through two functional streams: an Amodal Pathway (implemented via the Shared Encoder) to extract cross-modal semantics (Sm), and a Modal-Specific Pathway (implemented via Private Encoders) to extract unique sensory cues (Pm). Conceptually inspired by inhibitory control, we introduce an Adversarial Noise Isolation mechanism to serve as an algorithmic analog: a Gaussian noise prior (Gm) is fed into the private encoders to approximate uninformative variance (Nm), facilitating the separation of this variance from task-relevant representations. Finally, the filtered latent representations are integrated (LTask) while structural constraints are applied via reconstruction and independence objectives (LRecon,LCyR,LDiff)
Paper: Adversarial Noise Isolation in Multimodal Perception: A Computational Framework Inspired by Inhibitory Control. Weichen Dai, et al. Brain Sci. 2026 Jun;16(6). PMC13296776, F2
Pathway figure: Our Framework
